An enzyme

## Reaction
  ATP + 5-formyltetrahydrofolate = ADP + phosphate + 5,10-methenyltetrahydrofolate

## Reactions in KEGG
  ATP + Folinic acid + H+ <=> ADP + Orthophosphate + 5,10-Methenyltetrahydrofolate (R02301)

## Substrates
  ATP; 5-formyltetrahydrofolate

## Products
  ADP; phosphate; 5,10-methenyltetrahydrofolate

## Pathways
  One carbon pool by folate (map00670)
  Metabolic pathways (map01100)

Name of this enzyme: 5-formyltetrahydrofolate cyclo-ligase
EC 6.3.3.2
Class: Ligases > Forming carbon-nitrogen bonds > Cyclo-ligases
Systematic name: 5-formyltetrahydrofolate cyclo-ligase (ADP-forming)
Also called: 5,10-methenyltetrahydrofolate synthetase; formyltetrahydrofolic cyclodehydrase; 5-formyltetrahydrofolate cyclodehydrase

## Orthologs
  glutamate formiminotransferase / 5-formyltetrahydrofolate cyclo-ligase (fctD, K00603)
  5-formyltetrahydrofolate cyclo-ligase (MTHFS, K01934): human ST20-MTHFS, MTHFS; budding yeast FAU1; Arabidopsis COG0212, 5-FCL; E. coli fau

## History
  EC 6.3.3.2 created 1972

## References
  Greenberg DM et al. Further studies on N5-formyltetrahydrofolic acid cyclodehydrase. Biochemistry 4:1872-1878 (1965)
